MNXR175739: Acyl-homoserine-lactone synthase

Reaction: S-methyl-5'-thioadenosine + N-(3-oxohexanoyl)-L-homoserine lactone + ACP = S-adenosyl-L-methionine + 3-Oxohexanoyl-[acp]
Not balanced or not checked.
Compounds:
- S-methyl-5'-thioadenosine (MNXM1101977; chebi:17509), C11H15N5O3S, charge 0, SMILES CSC[C@H]1O[C@@H](N2C=NC3=C2N=CN=C3N)[C@H](O)[C@@H]1O
- N-(3-oxohexanoyl)-L-homoserine lactone (MNXM1108352; chebi:63789), C10H15NO4, charge 0, SMILES CCCC(=O)CC(=O)N[C@H]1CCOC1=O
- ACP (MNXM740696; seedM:cpd11493)
- S-adenosyl-L-methionine (MNXM1363767; chebi:59789), C15H23N6O5S, charge 1, SMILES C[S+](CC[C@H]([NH3+])C(=O)[O-])C[C@H]1O[C@@H](N2C=NC3=C2N=CN=C3N)[C@H](O)[C@@H]1O
- 3-Oxohexanoyl-[acp] (MNXM728607; seedM:cpd11486)
EC numbers: 2.3.1.184 (acyl-homoserine-lactone synthase)

The same reaction in each source database:
- ModelSEED rxn20812 (Acyl-homoserine-lactone synthase; RXN-10022.c): S-Adenosyl-L-methionine + 3-Oxohexanoyl-[acp] = H+ + 5-Methylthioadenosine + N-(3-Oxohexanoyl)homoserine lactone + ACP
